Glycolate-oxalate metabolic pathway
Development and Validation of a New Gas Chromatography–Tandem Mass Spectrometry Method for the Measurement of Enrichment of Glyoxylate Metabolism Analytes in Hyperoxaluria Patients Using a Stable Isotope Procedure. Dewi van Harskamp, et al. Anal Chem. 2020 Jan 21;92(2):1826-1832. PMC6977104, Figure 1

Schematic representation of the glycolate-oxalate metabolic pathway. Only the metabolites of interest to this study are represented. The expected isotopomers are shown. The red cross shows which enzymatic conversion is affected in primary hyperoxaluria type 1 (PH1) patients. (AGT, alanine:glyoxlyate aminotransferase).

Candidate Homo sapiens genes, from OCR of the figure and alias matching: AGT
